Regulon: Purine regulon
Species: Clostridium botulinum A str. ATCC 3502
Database: RegPrecise 3
Biological process: Purine metabolism
Effector: Adenine; Guanine
Regulator family: RF00167
Regulog: Purine - Clostridiaceae
Regulator type: RNA regulatory element
Size: 16 genes in 6 operons
Method: comparative genomics reconstruction; positions are relative to the first gene's start codon

Regulated operons:
- pbuO-xpt. Element: TACAAAATAAAATAT... at -169 (score 79.1). Genes: pbuO (CBO2006): Guanine-hypoxanthine permease; xpt (CBO2005): Adenine phosphoribosyltransferase (EC 2.4.2.7).
- pbuO-guaD. Element: AGACATAATTAAATA... at -224 (score 77). Genes: pbuO (CBO2189): Xanthine permease; guaD (CBO2188): Pyrimidine deaminase archaeal predicted (EC 3.5.4.26) type 2.
- purE-purC-purF-purM-purN-purH-purD. Element: TAAAACAAATGAATA... at -193 (score 83.1). Genes: purE (CBO2878): Phosphoribosylaminoimidazole carboxylase catalytic subunit (EC 4.1.1.21); purC (CBO2877): Phosphoribosylaminoimidazole-succinocarboxamide synthase (EC 6.3.2.6); purF (CBO2876): Amidophosphoribosyltransferase (EC 2.4.2.14); purM (CBO2875): Phosphoribosylformylglycinamidine cyclo-ligase (EC 6.3.3.1); purN (CBO2874): Phosphoribosylglycinamide formyltransferase (EC 2.1.2.2); purH (CBO2873): Phosphoribosylaminoimidazolecarboxamide formyltransferase (EC 2.1.2.3) / IMP cyclohydrolase (EC 3.5.4.10); purD (CBO2872): Phosphoribosylamine--glycine ligase (EC 6.3.4.13).
- pbuX-xpt. Element: CATATATCATATAAA... at -277 (score 82.5). Genes: pbuX (CBO0316): Uracil-xanthine permease; xpt (CBO0317): Xanthine phosphoribosyltransferase (EC 2.4.2.22).
- guaB-guaA. Element: ATCAATATTTTCAAA... at -185 (score 66). Genes: guaB (CBO3296): Inosine-5'-monophosphate dehydrogenase (EC 1.1.1.205); guaA (CBO3295): GMP synthase [glutamine-hydrolyzing] (EC 6.3.5.2).
- pbuO. Element: AAGTTAAGTGAATAG... at -185 (score 80.2). Genes: pbuO (CBO2901): xanthine/uracil permease family protein.
